# ARE1, Are1p (Saccharomyces cerevisiae S288c)

Lipid-related gene in the LIPID MAPS Proteome Database (LMP007172). Gene ID 850415. UniProt P25628.

Synonyms: SAT2
EC Number: 2.3.1.26
Catalytic Activity: Acyl-CoA + cholesterol = CoA + cholesterol ester.
Similarity: Belongs to the membrane-bound acyltransferase family. Sterol o-acyltransferase subfamily
Similarity: Belongs to the membrane-bound acyltransferase family. Sterol o-acyltransferase subfamily. {ECO:0000305}.
Subcellular Location: Endoplasmic reticulum membrane; Multi-pass membrane protein.
KEGG pathways: Steroid biosynthesis
BioCyc pathways: sterol:steryl ester interconversion; sterol:steryl ester interconversion (yeast)
GO function: cholesterol O-acyltransferase activity (IEA); ergosterol O-acyltransferase activity (IGI); lanosterol O-acyltransferase activity (IMP)
GO process: sterol metabolic process (IMP)
GO component: endoplasmic reticulum (IDA); integral component of membrane (IEA)
Domains: Membrane bound O-acyl transferase, MBOAT; Sterol O-acyltransferase, ACAT/DAG/ARE types